Organism: Rhizobium etli (strain CIAT 652)

Sub-pathway: lipid IV(A) from (3R)-3-hydroxytetradecanoyl-[acyl-carrier-protein] and UDP-N-acetyl-alpha-D-glucosamine
Step 1 of 6: Acyl-[acyl-carrier-protein]--UDP-N-acetylglucosamine O-acyltransferase, gene lpxA (RHECIAT_CH0002020), UniProt B3PYQ2, EC 2.3.1.129
  a (3R)-hydroxyacyl-[ACP] + UDP-N-acetyl-alpha-D-glucosamine = a UDP-3-O-[(3R)-3-hydroxyacyl]-N-acetyl-alpha-D-glucosamine + holo-[ACP] [RHEA:67812]
  Location: Cytoplasm
  Function: Involved in the biosynthesis of lipid A, a phosphorylated glycolipid that anchors the lipopolysaccharide to the outer membrane of the cell.
  Evidence for the pathway: by sequence model
Step 6 of 6: Tetraacyldisaccharide 4'-kinase, gene lpxK (RHECIAT_CH0000934), UniProt B3PRD6, EC 2.7.1.130
  a lipid A disaccharide + ATP = a lipid IVA + ADP + H(+) [RHEA:67840]
  Function: Transfers the gamma-phosphate of ATP to the 4'-position of a tetraacyldisaccharide 1-phosphate intermediate (termed DS-1-P) to form tetraacyldisaccharide 1,4'-bis-phosphate (lipid IVA).
  Evidence for the pathway: by sequence model

Pathway: lipid IV(A) biosynthesis (glycolipid biosynthesis) in Rhizobium etli (strain CIAT 652).
